Organism: Pelodictyon phaeoclathratiforme (strain DSM 5477 / BU-1)

Member: Elongation factor P, gene efp (Ppha_2675), UniProt B4SG07
  Location: Cytoplasm
  Function: Involved in peptide bond synthesis. Stimulates efficient translation and peptide-bond synthesis on native or reconstituted 70S ribosomes in vitro. Probably functions indirectly by altering the affinity of the ribosome for aminoacyl-tRNA, thus increasing their reactivity as acceptors for peptidyl transferase.
  Evidence for the pathway: by sequence model

Pathway: polypeptide chain elongation (protein biosynthesis) in Pelodictyon phaeoclathratiforme (strain DSM 5477 / BU-1).
